Ortholog: 4-amino-4-deoxy-L-arabinose transferase
KEGG ortholog K07264
Symbol: arnT, pmrK
EC: 2.4.2.43

Reactions catalysed:
  Undecaprenyl phosphate alpha-L-Ara4N + 2,3,2'3'-Tetrakis(3-hydroxytetradecanoyl)-D-glucosaminyl-1,6-beta-D-glucosamine 1,4'-bisphosphate <=> Lipid IIA + di-trans,poly-cis-Undecaprenyl phosphate (R09773)
  Undecaprenyl phosphate alpha-L-Ara4N + KDO2-lipid IVA <=> alpha-Kdo-(2->4)-alpha-Kdo-(2->6)-[4-P-L-Ara4N]-lipid IVA + di-trans,poly-cis-Undecaprenyl phosphate (R09774)
  KDO2-lipid A + Undecaprenyl phosphate alpha-L-Ara4N <=> alpha-Kdo-(2->4)-alpha-Kdo-(2->6)-[4-P-L-Ara4N]-lipid A + di-trans,poly-cis-Undecaprenyl phosphate (R09781)
  Undecaprenyl phosphate alpha-L-Ara4N + Lipid IVB <=> Lipid IIB + di-trans,poly-cis-Undecaprenyl phosphate (R12207)

Pathways:
  Lipopolysaccharide biosynthesis (map00540)
  Cationic antimicrobial peptide (CAMP) resistance (map01503)

Functional classification:
  KEGG Orthology (KO) > Brite Hierarchies > Protein families: metabolism > Lipopolysaccharide biosynthesis proteins
  Enzymes > 2. Transferases > 2.4  Glycosyltransferases > 2.4.2  Pentosyltransferases > 2.4.2.43  lipid IVA 4-amino-4-deoxy-L-arabinosyltransferase
  Lipopolysaccharide biosynthesis proteins > Lipid A
  Glycosyltransferase reactions [br08203.html] > Other reactions

Genes in model organisms:
  Escherichia coli K-12 MG1655: arnT
  Pseudomonas aeruginosa PAO1: arnT

Cross-references:
  COG: COG1807
  CAZy: GT83

References:
  Bretscher LE et al. Purification and characterization of the L-Ara4N transferase protein ArnT from Salmonella typhimurium. Protein Expr Purif 46:33-9 (2006) doi:10.1016/j.pep.2005.08.028
